Predicted central metabolism of M
Genome Analysis of Moraxella catarrhalis Strain RH4, a Human Respiratory Tract Pathogen  . Stefan P. W. de Vries, et al. J Bacteriol. 2010 Jul;192(14):3574-3583. PMC2897349, F3

Predicted central metabolism of M. catarrhalis RH4. The glycolysis pathway is incomplete and lacks the key enzymes phosphofructokinase and pyruvate kinase. The enzymes of glycolysis are expected to be involved in the gluconeogenic pathway, all enzymes of which were found to be present. Fatty acid degradation and acetate assimilation are probably very important, as they supply the tricarboxylic acid (TCA) cycle with acetyl-CoA. The complete glyoxylate pathway is present and allows bypass of the TCA cycle, which lacks both subunits of succinyl-CoA synthetase.
